A lipid-related gene of Arabidopsis thaliana (LIPID MAPS Proteome Database).

This is AT3G58490, sphingoid phosphate phosphatase 1 (Arabidopsis thaliana).